thiamine phosphate synthase
Rhea reaction RHEA:22328 (part 2 of 2)

Enzyme classification: EC 2.5.1.3, thiamine phosphate synthase
Equation: 4-methyl-5-(2-phosphooxyethyl)-thiazole + 4-amino-2-methyl-5-(diphosphooxymethyl)pyrimidine + H(+) = thiamine phosphate + diphosphate
Left side:
- 4-methyl-5-(2-phosphooxyethyl)-thiazole [4-methyl-5-(2-phosphonatooxyethyl)thiazole(2−)]: CHEBI:58296; formula C6H8NO4PS, charge -2; SMILES Cc1ncsc1CCOP(=O)([O-])[O-]
- 4-amino-2-methyl-5-(diphosphooxymethyl)pyrimidine [4-amino-2-methyl-5-diphosphonatooxymethylpyrimidine(3−)]: CHEBI:57841; formula C6H8N3O7P2, charge -3; SMILES Cc1ncc(COP(=O)([O-])OP(=O)([O-])[O-])c(N)n1
- H(+) [hydron]: CHEBI:15378; formula H, charge 1; SMILES [H+]
Right side:
- thiamine phosphate [thiamine(1+) monophosphate(2−)]: CHEBI:37575; formula C12H16N4O4PS, charge -1; SMILES Cc1ncc(C[n+]2csc(CCOP(=O)([O-])[O-])c2C)c(N)n1
- diphosphate [diphosphate(3−)]: CHEBI:33019; formula HO7P2, charge -3; SMILES O=P([O-])([O-])OP(=O)([O-])O
Reaction SMILES (left to right): CC1=C(CCOP(=O)([O-])[O-])SC=N1.CC1=NC(N)=C(COP(=O)([O-])OP(=O)([O-])[O-])C=N1.[H+]>>CC1=NC(N)=C(C[N+]2=CSC(CCOP(=O)([O-])[O-])=C2C)C=N1.O=P([O-])([O-])OP(=O)([O-])O
Status: approved, chemically balanced.
Gene Ontology function: GO:0004789 thiamine-phosphate diphosphorylase activity
Cross-references: EcoCyc THI-P-SYN-RXN; MetaCyc THI-P-SYN-RXN; KEGG R03223

- Methanobrevibacter smithii (strain ATCC 35061 / DSM 861 / OCM 144 / PS): thiE, Thiamine-phosphate synthase (A5ULP4; by sequence model)
- Methanocaldococcus jannaschii (strain ATCC 43067 / DSM 2661 / JAL-1 / JCM 10045 / NBRC 100440) (Methanococcus jannaschii): thiDN, Bifunctional thiamine biosynthesis protein ThiDN (Q57688; by similarity)
- Methanocella arvoryzae (strain DSM 22066 / NBRC 105507 / MRE50): thiE, Thiamine-phosphate synthase (Q0W1L8; by sequence model)
- Methanococcus maripaludis (strain C5 / ATCC BAA-1333): thiE, Thiamine-phosphate synthase (A4FX32; by sequence model)
- Methanococcus maripaludis (strain C6 / ATCC BAA-1332): thiE, Thiamine-phosphate synthase (A9AAG9; by sequence model)
- Methanococcus maripaludis (strain C7 / ATCC BAA-1331): thiE, Thiamine-phosphate synthase (A6VG83; by sequence model)
- Methanococcus maripaludis (strain DSM 14266 / JCM 13030 / NBRC 101832 / S2 / LL): thiE, Thiamine-phosphate synthase (P61413; by sequence model)
- Methanococcus vannielii (strain ATCC 35089 / DSM 1224 / JCM 13029 / OCM 148 / SB): thiE, Thiamine-phosphate synthase (A6UPE6; by sequence model)
- Methanoculleus marisnigri (strain ATCC 35101 / DSM 1498 / JR1): thiE, Thiamine-phosphate synthase (A3CS45; by sequence model)
- Methanoregula boonei (strain DSM 21154 / JCM 14090 / 6A8): thiE, Thiamine-phosphate synthase (A7IA09; by sequence model)
- Methanosarcina acetivorans (strain ATCC 35395 / DSM 2834 / JCM 12185 / C2A): thiE, Thiamine-phosphate synthase (Q8TMD6; by sequence model)
- Methanosarcina barkeri (strain Fusaro / DSM 804): thiE, Thiamine-phosphate synthase (Q466J5; by sequence model)
- Methanosarcina mazei (strain ATCC BAA-159 / DSM 3647 / Goe1 / Go1 / JCM 11833 / OCM 88) (Methanosarcina frisia): thiE, Thiamine-phosphate synthase (Q8PS49; by sequence model)
- Methanospirillum hungatei JF-1 (strain ATCC 27890 / DSM 864 / NBRC 100397 / JF-1): thiE, Thiamine-phosphate synthase (Q2FM63; by sequence model)
- Methanothermobacter thermautotrophicus (strain ATCC 29096 / DSM 1053 / JCM 10044 / NBRC 100330 / Delta H) (Methanobacterium thermoautotrophicum): thiN, Thiamine-phosphate synthase ThiN (O26949; by similarity)
- Methylobacillus flagellatus (strain ATCC 51484 / DSM 6875 / VKM B-1610 / KT): thiE, Thiamine-phosphate synthase (Q1GXW1; by sequence model)
- Methylococcus capsulatus (strain ATCC 33009 / NCIMB 11132 / Bath): thiE, Thiamine-phosphate synthase (Q602R3; by sequence model)
- Moorella thermoacetica (strain ATCC 39073 / JCM 9320): thiE, Thiamine-phosphate synthase (Q2RGI8; by sequence model)
- Mycobacterium avium (strain 104): thiE, Thiamine-phosphate synthase (A0QLT6; by sequence model)
- Mycobacterium bovis (strain ATCC BAA-935 / AF2122/97): thiE, Thiamine-phosphate synthase (P66917; by sequence model)
- Mycobacterium bovis (strain BCG / Pasteur 1173P2): thiE, Thiamine-phosphate synthase (A1KFN6; by sequence model)
- Mycobacterium leprae (strain Br4923): thiE, Thiamine-phosphate synthase (B8ZU95; by sequence model)
- Mycobacterium leprae (strain TN): thiE, Thiamine-phosphate synthase (Q9ZBL5; by sequence model)
- Mycobacterium marinum (strain ATCC BAA-535 / M): thiE, Thiamine-phosphate synthase (B2HPZ9; by sequence model)
- Mycobacterium sp. (strain JLS): thiE, Thiamine-phosphate synthase (A3PTW9; by sequence model)
- Mycobacterium sp. (strain KMS): thiE, Thiamine-phosphate synthase (A1UAB4; by sequence model)
- Mycobacterium sp. (strain MCS): thiE, Thiamine-phosphate synthase (Q1BEL9; by sequence model)
- Mycobacterium tuberculosis (strain ATCC 25177 / H37Ra): thiE, Thiamine-phosphate synthase (A5TZE0; by sequence model)
- Mycobacterium tuberculosis (strain CDC 1551 / Oshkosh): thiE, Thiamine-phosphate synthase (P9WG74)
- Mycobacterium ulcerans (strain Agy99): thiE, Thiamine-phosphate synthase (A0PRY2; by sequence model)
- Mycolicibacterium gilvum (strain PYR-GCK) (Mycobacterium gilvum (strain PYR-GCK)): thiE, Thiamine-phosphate synthase (A4T2R5; by sequence model)
- Mycolicibacterium paratuberculosis (strain ATCC BAA-968 / K-10) (Mycobacterium paratuberculosis): thiE, Thiamine-phosphate synthase (P61412; by sequence model)
- Mycolicibacterium smegmatis (strain ATCC 700084 / mc(2)155) (Mycobacterium smegmatis): thiE, Thiamine-phosphate synthase (A0QQK7; by sequence model)
- Mycolicibacterium vanbaalenii (strain DSM 7251 / JCM 13017 / BCRC 16820 / KCTC 9966 / NRRL B-24157 / PYR-1) (Mycobacterium vanbaalenii): thiE, Thiamine-phosphate synthase (A1T2Z5; by sequence model)
- Myxococcus xanthus (strain DK1622): thiE, Thiamine-phosphate synthase (Q1D282; by sequence model)
- Natronomonas pharaonis (strain ATCC 35678 / DSM 2160 / CIP 103997 / JCM 8858 / NBRC 14720 / NCIMB 2260 / Gabara) (Halobacterium pharaonis): thiE, Thiamine-phosphate synthase (Q3IP34; by sequence model)
- Neisseria gonorrhoeae (strain ATCC 700825 / FA 1090): thiE, Thiamine-phosphate synthase (Q5F5C2; by sequence model)
- Neisseria meningitidis serogroup A / serotype 4A (strain DSM 15465 / Z2491): thiE, Thiamine-phosphate synthase (Q9JWI2; by sequence model)
- Neisseria meningitidis serogroup B (strain ATCC BAA-335 / MC58): thiE, Thiamine-phosphate synthase (Q9JXF7; by sequence model)
- Nitrosococcus oceani (strain ATCC 19707 / BCRC 17464 / JCM 30415 / NCIMB 11848 / C-107): thiE, Thiamine-phosphate synthase (Q3JDH3; by sequence model)
- Nitrosomonas europaea (strain ATCC 19718 / CIP 103999 / KCTC 2705 / NBRC 14298): thiE, Thiamine-phosphate synthase (Q82UQ7; by sequence model)
- Nitrosomonas eutropha (strain DSM 101675 / C91 / Nm57): thiE, Thiamine-phosphate synthase (Q0AFV0; by sequence model)
- Nitrosospira multiformis (strain ATCC 25196 / NCIMB 11849 / C 71): thiE, Thiamine-phosphate synthase (Q2Y5Q6; by sequence model)
- Nocardia farcinica (strain IFM 10152): thiE, Thiamine-phosphate synthase (Q5YNP9; by sequence model)
- Nostoc punctiforme (strain ATCC 29133 / PCC 73102): thiE, Thiamine-phosphate synthase (B2J6F7; by sequence model)
- Nostoc sp. (strain PCC 7120 / SAG 25.82 / UTEX 2576): thiE, Thiamine-phosphate synthase (Q8YX72; by sequence model)
- Oceanobacillus iheyensis (strain DSM 14371 / CIP 107618 / JCM 11309 / KCTC 3954 / HTE831): thiE, Thiamine-phosphate synthase (Q8ESZ3; by sequence model)
- Oryza sativa subsp. japonica (Rice): Os12g0192500, Probable thiamine biosynthetic bifunctional enzyme, chloroplastic (Q2QWK9; by similarity)
- Parasynechococcus marenigrum (strain WH8102): thiE, Thiamine-phosphate synthase (Q7U5U1; by sequence model)
- Pasteurella multocida (strain Pm70): thiE, Thiamine-phosphate synthase (P57930; by sequence model)
- Pectobacterium atrosepticum (strain SCRI 1043 / ATCC BAA-672) (Erwinia carotovora subsp. atroseptica): thiE, Thiamine-phosphate synthase (Q6DAM1; by sequence model)
- Pediococcus pentosaceus (strain ATCC 25745 / CCUG 21536 / LMG 10740 / 183-1w): thiE, Thiamine-phosphate synthase (Q03GM4; by sequence model)
- Pelagibacter ubique (strain HTCC1062): thiE, Thiamine-phosphate synthase (Q4FN35; by sequence model)
- Pelotomaculum thermopropionicum (strain DSM 13744 / JCM 10971 / SI): thiE, Thiamine-phosphate synthase (A5D4K4; by sequence model)
- Persephonella marina (strain DSM 14350 / EX-H1): thiE, Thiamine-phosphate synthase (C0QR82; by sequence model)
- Phocaeicola vulgatus (strain ATCC 8482 / DSM 1447 / JCM 5826 / CCUG 4940 / NBRC 14291 / NCTC 11154) (Bacteroides vulgatus): thiE, Thiamine-phosphate synthase (A6L645; by sequence model)
- Photorhabdus laumondii subsp. laumondii (strain DSM 15139 / CIP 105565 / TT01) (Photorhabdus luminescens subsp. laumondii): thiE, Thiamine-phosphate synthase (Q7N964; by sequence model)
- Picrophilus torridus (strain ATCC 700027 / DSM 9790 / JCM 10055 / NBRC 100828 / KAW 2/3): thiE, Thiamine-phosphate synthase (Q6KZH9; by sequence model)
- Prochlorococcus marinus (strain AS9601): thiE, Thiamine-phosphate synthase (A2BSJ5; by sequence model)
- Prochlorococcus marinus (strain MIT 9303): thiE, Thiamine-phosphate synthase (A2CB21; by sequence model)
- Prochlorococcus marinus (strain MIT 9313): thiE, Thiamine-phosphate synthase (Q7V8I3; by sequence model)
- Prochlorococcus marinus (strain SARG / CCMP1375 / SS120): thiE, Thiamine-phosphate synthase (Q7VAV5; by sequence model)
- Prochlorococcus marinus subsp. pastoris (strain CCMP1986 / NIES-2087 / MED4): thiE, Thiamine-phosphate synthase (Q7V0I3; by sequence model)
- Proteus mirabilis (strain HI4320): thiE, Thiamine-phosphate synthase (B4EYU2; by sequence model)
- Pseudomonas aeruginosa (strain ATCC 15692 / DSM 22644 / CIP 104116 / JCM 14847 / LMG 12228 / 1C / PRS 101 / PAO1): thiE, Thiamine-phosphate synthase (Q9HX40; by sequence model)
- Pseudomonas aeruginosa (strain LESB58): thiE, Thiamine-phosphate synthase (B7V9E0; by sequence model)
- Pseudomonas aeruginosa (strain UCBPP-PA14): thiE, Thiamine-phosphate synthase (Q02SE4; by sequence model)
- Pseudomonas entomophila (strain DSM 28517 / CCUG 61470 / CECT 7985 / L48): thiE, Thiamine-phosphate synthase (Q1I4H6; by sequence model)
- Pseudomonas fluorescens (strain ATCC BAA-477 / NRRL B-23932 / Pf-5): thiE, Thiamine-phosphate synthase (Q4K5I7; by sequence model)
- Pseudomonas fluorescens (strain Pf0-1): thiE, Thiamine-phosphate synthase (Q3K6C1; by sequence model)
- Pseudomonas fluorescens (strain SBW25): thiE, Thiamine-phosphate synthase (C3K2K2; by sequence model)
- Pseudomonas paraeruginosa (strain DSM 24068 / PA7) (Pseudomonas aeruginosa (strain PA7)): thiE, Thiamine-phosphate synthase (A6V0D3; by sequence model)
- Pseudomonas putida (strain ATCC 47054 / DSM 6125 / CFBP 8728 / NCIMB 11950 / KT2440): thiE, Thiamine-phosphate synthase (Q88DP1; by sequence model)
- Pseudomonas putida (strain ATCC 700007 / DSM 6899 / JCM 31910 / BCRC 17059 / LMG 24140 / F1): thiE, Thiamine-phosphate synthase (A5W9G9; by sequence model)
- Pseudomonas putida (strain GB-1): thiE, Thiamine-phosphate synthase (B0KJV8; by sequence model)
- Pseudomonas putida (strain W619): thiE, Thiamine-phosphate synthase (B1J1Y7; by sequence model)
- Pseudomonas savastanoi pv. phaseolicola (strain 1448A / Race 6) (Pseudomonas syringae pv. phaseolicola (strain 1448A / Race 6)): thiE, Thiamine-phosphate synthase (Q48DP2; by sequence model)
- Pseudomonas syringae pv. syringae (strain B728a): thiE, Thiamine-phosphate synthase (Q4ZNA1; by sequence model)
- Pseudomonas syringae pv. tomato (strain ATCC BAA-871 / DC3000): thiE, Thiamine-phosphate synthase (Q87VY6; by sequence model)
- Psychrobacter sp. (strain PRwf-1): thiE, Thiamine-phosphate synthase (A5WDP0; by sequence model)
- Pyrococcus abyssi (strain GE5 / Orsay): thiE, Thiamine-phosphate synthase (Q9UZQ5; by sequence model)
- Pyrococcus furiosus (strain ATCC 43587 / DSM 3638 / JCM 8422 / Vc1): thiE, Thiamine-phosphate synthase (Q8U192; by sequence model)
- Pyrococcus horikoshii (strain ATCC 700860 / DSM 12428 / JCM 9974 / NBRC 100139 / OT-3): thiE, Thiamine-phosphate synthase (O58878; by sequence model)
- Rhizobium etli (strain ATCC 51251 / DSM 11541 / JCM 21823 / NBRC 15573 / CFN 42): thiE, Thiamine-phosphate synthase (O34294; by sequence model)
- Rhodopirellula baltica (strain DSM 10527 / NCIMB 13988 / SH1): thiE, Thiamine-phosphate synthase (Q7UQH1)
- Rhodospirillum centenum (strain ATCC 51521 / SW): thiE, Thiamine-phosphate synthase (B6INN5; by sequence model)
- Roseiflexus castenholzii (strain DSM 13941 / HLO8): thiE, Thiamine-phosphate synthase (A7NRF7; by sequence model)
- Roseiflexus sp. (strain RS-1): thiE, Thiamine-phosphate synthase (A5UUL3; by sequence model)
- Ruminiclostridium cellulolyticum (strain ATCC 35319 / DSM 5812 / JCM 6584 / H10) (Clostridium cellulolyticum): thiE, Thiamine-phosphate synthase (B8I3J4; by sequence model)
- Saccharomyces cerevisiae (strain ATCC 204508 / S288c) (Baker's yeast): THI6, Thiamine biosynthetic bifunctional enzyme (P41835)
- Saccharophagus degradans (strain 2-40 / ATCC 43961 / DSM 17024): thiE, Thiamine-phosphate synthase (Q21MI9; by sequence model)
- Saccharopolyspora erythraea (strain ATCC 11635 / DSM 40517 / JCM 4748 / NBRC 13426 / NCIMB 8594 / NRRL 2338): thiE, Thiamine-phosphate synthase (A4F727; by sequence model)
- Salinibacter ruber (strain DSM 13855 / M31): thiE, Thiamine-phosphate synthase (Q2S2A8; by sequence model)
- Salinispora arenicola (strain CNS-205): thiE, Thiamine-phosphate synthase (A8M4E6; by sequence model)
- Salinispora tropica (strain ATCC BAA-916 / DSM 44818 / JCM 13857 / NBRC 105044 / CNB-440): thiE, Thiamine-phosphate synthase (A4XBL2; by sequence model)
- Salmonella agona (strain SL483): thiE, Thiamine-phosphate synthase (B5F1H6; by sequence model)
- Salmonella arizonae (strain ATCC BAA-731 / CDC346-86 / RSK2980): thiE, Thiamine-phosphate synthase (A9MHD7; by sequence model)
- Salmonella choleraesuis (strain SC-B67): thiE, Thiamine-phosphate synthase (Q57H62; by sequence model)
- Salmonella dublin (strain CT_02021853): thiE, Thiamine-phosphate synthase (B5FQK8; by sequence model)
- Salmonella enteritidis PT4 (strain P125109): thiE, Thiamine-phosphate synthase (B5QYE8; by sequence model)
- Salmonella gallinarum (strain 287/91 / NCTC 13346): thiE, Thiamine-phosphate synthase (B5RFJ1; by sequence model)
- Salmonella heidelberg (strain SL476): thiE, Thiamine-phosphate synthase (B4TCT2; by sequence model)
- Salmonella newport (strain SL254): thiE, Thiamine-phosphate synthase (B4T0Z5; by sequence model)
- Salmonella paratyphi A (strain AKU_12601): thiE, Thiamine-phosphate synthase (B5BJR2; by sequence model)
- Salmonella paratyphi A (strain ATCC 9150 / SARB42): thiE, Thiamine-phosphate synthase (Q5PKA7; by sequence model)
- Salmonella paratyphi B (strain ATCC BAA-1250 / SPB7): thiE, Thiamine-phosphate synthase (A9N0K5; by sequence model)
- Salmonella schwarzengrund (strain CVM19633): thiE, Thiamine-phosphate synthase (B4TQK3; by sequence model)
- Salmonella typhi: thiE, Thiamine-phosphate synthase (Q8Z325; by sequence model)
- Salmonella typhimurium (strain LT2 / SGSC1412 / ATCC 700720): thiE, Thiamine-phosphate synthase (Q9L9I8; by sequence model)
- Schizosaccharomyces pombe (strain 972 / ATCC 24843) (Fission yeast): thi4, Probable thiamine biosynthetic bifunctional enzyme (P40386)
- Serratia proteamaculans (strain 568): thiE, Thiamine-phosphate synthase (A8G8F3; by sequence model)
- Shigella boydii serotype 18 (strain CDC 3083-94 / BS512): thiE, Thiamine-phosphate synthase (B2TWI0; by sequence model)
- Shigella boydii serotype 4 (strain Sb227): thiE, Thiamine-phosphate synthase (Q31U04; by sequence model)
- Shigella dysenteriae serotype 1 (strain Sd197): thiE, Thiamine-phosphate synthase (Q32AG6; by sequence model)
- Shigella flexneri: thiE, Thiamine-phosphate synthase (Q83PB9; by sequence model)
- Shigella flexneri serotype 5b (strain 8401): thiE, Thiamine-phosphate synthase (Q0SY07; by sequence model)
- Shigella sonnei (strain Ss046): thiE, Thiamine-phosphate synthase (Q3YUZ1; by sequence model)
- Shouchella clausii (strain KSM-K16) (Alkalihalobacillus clausii): thiE, Thiamine-phosphate synthase (Q5WH87; by sequence model)
- Solidesulfovibrio magneticus (strain ATCC 700980 / DSM 13731 / RS-1) (Desulfovibrio magneticus): thiE, Thiamine-phosphate synthase (C4XIJ2; by sequence model)
- Staphylococcus aureus (strain COL): thiE, Thiamine-phosphate synthase (Q5HEA8; by sequence model)
- Staphylococcus aureus (strain JH1): thiE, Thiamine-phosphate synthase (A6U3H7; by sequence model)
- Staphylococcus aureus (strain JH9): thiE, Thiamine-phosphate synthase (A5IUN7; by sequence model)
- Staphylococcus aureus (strain MRSA252): thiE, Thiamine-phosphate synthase (Q6GEY4; by sequence model)
- Staphylococcus aureus (strain MSSA476): thiE, Thiamine-phosphate synthase (Q6G7L9; by sequence model)
- Staphylococcus aureus (strain MW2): thiE, Thiamine-phosphate synthase (Q8NVH5; by sequence model)
- Staphylococcus aureus (strain Mu3 / ATCC 700698): thiE, Thiamine-phosphate synthase (A7X4S8; by sequence model)
- Staphylococcus aureus (strain Mu50 / ATCC 700699): thiE, Thiamine-phosphate synthase (P66918; by sequence model)
- Staphylococcus aureus (strain N315): thiE, Thiamine-phosphate synthase (P66919; by sequence model)
- Staphylococcus aureus (strain NCTC 8325 / PS 47): thiE, Thiamine-phosphate synthase (Q2FWG3; by sequence model)
- Staphylococcus aureus (strain Newman): thiE, Thiamine-phosphate synthase (A6QIT5; by sequence model)
- Staphylococcus aureus (strain USA300): thiE, Thiamine-phosphate synthase (Q2FF35; by sequence model)
- Staphylococcus aureus (strain bovine RF122 / ET3-1): thiE, Thiamine-phosphate synthase (Q2YUL2; by sequence model)
- Staphylococcus carnosus (strain TM300): thiE, Thiamine-phosphate synthase (Q9RGS5; by sequence model)
- Staphylococcus epidermidis (strain ATCC 12228 / FDA PCI 1200): thiE, Thiamine-phosphate synthase (Q8CNK2; by sequence model)
- Staphylococcus epidermidis (strain ATCC 35984 / DSM 28319 / BCRC 17069 / CCUG 31568 / BM 3577 / RP62A): thiE, Thiamine-phosphate synthase (Q5HMD0; by sequence model)
- Staphylococcus haemolyticus (strain JCSC1435): thiE, Thiamine-phosphate synthase (Q4L7X3; by sequence model)
- Staphylococcus saprophyticus subsp. saprophyticus (strain ATCC 15305 / DSM 20229 / NCIMB 8711 / NCTC 7292 / S-41): thiE, Thiamine-phosphate synthase (Q49Z39; by sequence model)
- Streptococcus agalactiae serotype III (strain NEM316): thiE, Thiamine-phosphate synthase (Q8E5W9; by sequence model)
- Streptococcus agalactiae serotype Ia (strain ATCC 27591 / A909 / CDC SS700): thiE, Thiamine-phosphate synthase (Q3K1L6; by sequence model)
- Streptococcus agalactiae serotype V (strain ATCC BAA-611 / 2603 V/R): thiE, Thiamine-phosphate synthase (Q8E092; by sequence model)
- Streptococcus pneumoniae (strain ATCC BAA-255 / R6): thiE2, Thiamine-phosphate synthase 2 (P66921; by sequence model); thiE1, Thiamine-phosphate synthase 1 (Q8DQK4; by sequence model)
- Streptococcus pneumoniae serotype 4 (strain ATCC BAA-334 / TIGR4): thiE2, Thiamine-phosphate synthase 2 (P66920; by sequence model); thiE1, Thiamine-phosphate synthase 1 (Q97RS5; by sequence model)
- Streptococcus suis (strain 98HAH33): thiE, Thiamine-phosphate synthase (A4W0K4; by sequence model)
- Streptomyces avermitilis (strain ATCC 31267 / DSM 46492 / JCM 5070 / NBRC 14893 / NCIMB 12804 / NRRL 8165 / MA-4680): thiE, Thiamine-phosphate synthase (Q82AF9; by sequence model)
- Streptomyces coelicolor (strain ATCC BAA-471 / A3(2) / M145): thiE, Thiamine-phosphate synthase (Q9S2V2; by sequence model)
- Stutzerimonas stutzeri (strain A1501) (Pseudomonas stutzeri): thiE, Thiamine-phosphate synthase (A4VQX9; by sequence model)
- Symbiobacterium thermophilum (strain DSM 24528 / JCM 14929 / IAM 14863 / T): thiM/thiE, Thiamine biosynthesis bifunctional protein ThiM/ThiE (Q67T51; by similarity)
- Synechococcus sp. (strain CC9311): thiE, Thiamine-phosphate synthase (Q0IC17; by sequence model)
- Synechococcus sp. (strain CC9605): thiE, Thiamine-phosphate synthase (Q3AL68; by sequence model)
- Synechococcus sp. (strain WH7803): thiE, Thiamine-phosphate synthase (A5GMH7; by sequence model)
- Synechocystis sp. (strain ATCC 27184 / PCC 6803 / Kazusa): thiE, Thiamine-phosphate synthase (P72965; by sequence model)
- Syntrophomonas wolfei subsp. wolfei (strain DSM 2245B / Goettingen): thiE, Thiamine-phosphate synthase (Q0AZ86; by sequence model)
- Thermobifida fusca (strain YX): thiE, Thiamine-phosphate synthase (Q47R33; by sequence model)
- Thermoplasma acidophilum (strain ATCC 25905 / DSM 1728 / JCM 9062 / NBRC 15155 / AMRC-C165): thiE, Thiamine-phosphate synthase (Q9HIQ4; by sequence model)
- Thermoplasma volcanium (strain ATCC 51530 / DSM 4299 / JCM 9571 / NBRC 15438 / GSS1): thiE, Thiamine-phosphate synthase (Q97BE8; by sequence model)
- Thermosynechococcus vestitus (strain NIES-2133 / IAM M-273 / BP-1): thiE, Thiamine-phosphate synthase (Q8DHK2; by sequence model)
- Thermus thermophilus (strain ATCC 27634 / DSM 579 / HB8): thiE, Thiamine-phosphate synthase (Q5SKG9; by sequence model)
- Thermus thermophilus (strain ATCC BAA-163 / DSM 7039 / HB27): thiE, Thiamine-phosphate synthase (Q72KL8; by sequence model)
- Thioalkalivibrio sulfidiphilus (strain HL-EbGR7): thiE, Thiamine-phosphate synthase (B8GLE3; by sequence model)
- Thiobacillus denitrificans (strain ATCC 25259 / T1): thiE, Thiamine-phosphate synthase (Q3SFU7; by sequence model)
- Vibrio campbellii (strain ATCC BAA-1116): thiE, Thiamine-phosphate synthase (A7N7S3; by sequence model)
- Vibrio parahaemolyticus serotype O3:K6 (strain RIMD 2210633): thiE, Thiamine-phosphate synthase (Q87JW8; by sequence model)
- Wolinella succinogenes (strain ATCC 29543 / DSM 1740 / CCUG 13145 / JCM 31913 / LMG 7466 / NCTC 11488 / FDC 602W) (Vibrio succinogenes): thiE, Thiamine-phosphate synthase (Q7M9N9; by sequence model)
- Xanthobacter versatilis: thiE, Thiamine-phosphate synthase (A7IGG9; by sequence model)
- Xanthomonas campestris pv. campestris (strain 8004): thiE, Thiamine-phosphate synthase (Q4UYA4; by sequence model)
- Xanthomonas campestris pv. campestris (strain ATCC 33913 / DSM 3586 / NCPPB 528 / LMG 568 / P 25): thiE, Thiamine-phosphate synthase (Q8P5R7; by sequence model)
- Xanthomonas citri pv. citri (strain 306): thiE, Thiamine-phosphate synthase (Q8PH45; by sequence model)
- Xylella fastidiosa (strain 9a5c): thiE, Thiamine-phosphate synthase (Q9PGC4; by sequence model)
- Xylella fastidiosa (strain Temecula1 / ATCC 700964): thiE, Thiamine-phosphate synthase (Q87AX6; by sequence model)
- Yersinia pestis: thiE, Thiamine-phosphate synthase (Q8ZAQ1; by sequence model)
- Yersinia pestis (strain Pestoides F): thiE, Thiamine-phosphate synthase (A4TS25; by sequence model)
- Yersinia pestis bv. Antiqua (strain Antiqua): thiE, Thiamine-phosphate synthase (Q1C1U8; by sequence model)
- Yersinia pestis bv. Antiqua (strain Nepal516): thiE, Thiamine-phosphate synthase (Q1CN71; by sequence model)
- Yersinia pseudotuberculosis serotype I (strain IP32953): thiE, Thiamine-phosphate synthase (Q66FP6; by sequence model)
- Yersinia pseudotuberculosis serotype O:1b (strain IP 31758): thiE, Thiamine-phosphate synthase (A7FNH7; by sequence model)

Literature: PMID:16666289, PMID:13807175, PMID:9139923, PMID:14463407, PMID:17174261, PMID:9700068, PMID:12794638, PMID:21818324, PMID:10350464, PMID:8394314
